# High-throughput cluster 13
Organism: Saccharomyces cerevisiae S288C
Source: YHTP2008, clusters from affinity purification and mass spectrometry

Subunits:
- ARP7
- ARP9
- HTA1
- HTL1
- ISW1
- MOT1
- NFI1
- NPL6
- RSC1
- RSC2
- RSC3
- RSC30
- RSC4
- RSC58
- RSC6
- RSC8
- RSC9
- RTT102
- SFH1
- STH1
- VPS1

Related known complex: RSC complex (Remodel the structure of chromatin); Nucleosomal protein complex; Mot1 complex; SWI/SNF complex; ISW1 complex